MNXR183252: ceramide:phosphatidylcholine cholinephosphotransferase

Reaction: Ceramide (MNXM1105911) + Lecithin (MNXM1107699) = Sphingomyelin (MNXM1107931) + 1,2-Diacyl-sn-glycerol (MNXM738572)
Not balanced or not checked.

The same reaction in each source database:
- ModelSEED rxn39927 (ceramide:phosphatidylcholine cholinephosphotransferase): Ceramide + Lecithin = Sphingomyelin + 1,2-Diacyl-sn-glycerol
